A compound

Properties:
* Formula: C9H19O11P
* Exact mass: 334.0665
* Mol weight: 334.21

Reactions:
* this compound + H2O <=> myo-Inositol + sn-Glycerol 3-phosphate (R01193, EC 3.1.4.44)
* this compound + H2O <=> Glycerol + Inositol 1-phosphate (R03331, EC 3.1.4.43)

The compound described above: sn-Glycero-3-phospho-1-inositol
KEGG compound C01225
Also called: 1-(sn-Glycero-3-phospho)-1D-myo-inositol

Cross-references:
* PubChem: 4447
* NIKKAJI: J1.337.792H
